Pathway figure: AKAP5 and AKAP12 in modulating oxidative stress in cardiac cells
Paper: The role of A-kinase anchoring proteins in cardiac oxidative stress. Dario Diviani, et al. Biochem Soc Trans. 2019 Oct 31;47(5):1341-1353. PMC6824835, F2
Text mining of the figure suggests these Homo sapiens genes: AKAP5, TGFB1, TGFBR2, TGFBR1, SMAD2, SMAD3, AKAP12

Caption: (A) AKAP5 mediates cardiac glucotoxicity. Elevated extracellular glucose induces the up-regulation of AKAP5 and favors DAG synthesis. This increases plasma membrane anchoring and activation of PKC, which, in turn, phosphorylates p47phox and the p65 subunit of NFκB. p47phox phosphorylation leads to the assembly of Nox at the plasma membrane, ROS production, oxidative stress and cardiomyocyte damage. P65-NFκB phosphorylation leads to NFκB in nuclear translocation, and the consequent transcriptional activation of inflammatory and pro-apoptotic genes, which further enhance myocardial dysfunction. (B) AKAP12-mediated inhibition of Ang-II and TGFβ1 signaling in cardiac cells. Ang-II, a ligand that is locally produced by the myocardium in stressed hearts, activates type I Ang-II receptors, which promote TGFβ1 gene activation. Increased TGFβ1 levels, favor the activation of the TGFβ receptor pathway, which leads to the phosphorylation and nuclear translocation of the Smad2/3 complex, and the consequent increase in inflammatory and pro-apoptotic gene expression. AKAP12 reduces inflammatory and apoptotic responses in cardiac muscle cells by exerting an inhibitory effect on Ang-II induced TGFβ1 expression, and TGFβ1-induced Smad2/3 activation. (C) The role of AKAP12 in aldosterone-induced oxidative stress in cardiac fibroblasts. Aldosterone, via its mineralocorticoid receptor, decreases AKAP12 mRNA and protein expression. AKAP12 down-regulation is associated with a decrease in PGC-1α, which impairs mitochondrial biogenesis and induces ROS production leading to oxidative stress.
